Two distinct Fe/S cluster biosynthetic pathways exist in mitochondria (mitochondrial NFS pathway, left) and plastid (plastidial SUF pathway, right) in Arabidopsis
Biosynthesis of Sulfur-Containing Small Biomolecules in Plants. Yumi Nakai, et al. Int J Mol Sci. 2020 May;21(10):3470. PMC7278922, F2

Two distinct Fe/S cluster biosynthetic pathways exist in mitochondria (mitochondrial NFS pathway, left) and plastid (plastidial SUF pathway, right) in Arabidopsis. Sulfur from the L-cysteine (Cys) substrate is assembled into a nascent Fe/S cluster of the scaffold proteins, and then the cluster is transferred through carrier proteins before finally being incorporated into various Fe/S apo-proteins. As examples, the Fe/S proteins of the [2Fe-2S] type and of the [4Fe-4S] type (iron ions and sulfur atoms are indicated as brown and yellow dots, respectively) are shown.

Text mining of the figure suggests these Homo sapiens genes: NFS1, IBA57, NFU1, HSCB
